Organism: Thermoproteus tenax

Member: D-gluconate dehydratase, gene gad, UniProt Q704D2, EC 4.2.1.39
  D-gluconate = 2-dehydro-3-deoxy-D-gluconate + H2O [RHEA:21612] PMID:15869466
  Cofactors: Mg(2+)
  Function: Involved in the degradation of glucose via the Entner-Doudoroff pathway. Catalyzes the dehydration of gluconate to produce 2-keto-3-deoxygluconate (KDG). It is not able to use D-galactonate as substrate.

Pathway: D-gluconate degradation (carbohydrate acid metabolism) in Thermoproteus tenax.
